(2E,11Z,14Z)-icosa-2,11,14-trienoyl-CoA (cpd31757) in ModelSEED biochemistry

formula C41H64N7O17P3S, charge -4, mass 1051.975; SMILES CCCCC/C=C\C/C=C\CCCCCCC/C=C/C(=O)SCCNC(=O)CCNC(=O)[C@H](O)C(C)(C)COP(=O)([O-])OP(=O)([O-])OC[C@H]1O[C@@H](n2cnc3c(N)ncnc32)[C@H](O)[C@@H]1OP(=O)([O-])[O-]; InChIKey JLHULLPFTGLIGF-DBYUABGNSA-J

Synonyms: (2E,11Z,14Z)-eicosatrienoyl-CoA; (2E,11Z,14Z)-eicosatrienoyl-CoA(4-); (2E,11Z,14Z)-eicosatrienoyl-coenzyme A(4-); (2E,11Z,14Z)-icosatrienoyl-CoA; (2E,11Z,14Z)-icosatrienoyl-coenzyme A(4-); 2trans,11cis,14cis-icosatrienoyl-CoA(4-); 3'-phosphonatoadenosine 5'-{3-[(3R)-3-hydroxy-4-({3-[(2-{[(2E,11Z,14Z)-icosa-2,11,14-trienoyl]sulfanyl}ethyl)amino]-3-oxopropyl}amino)-2,2-dimethyl-4-oxobutyl] diphosphate}

MetaCyc CPD-17348; ChEBI 76409

Formed in:
- (3R)-hydroxy-20:2delta11,14 <=> H2O + (2E,11Z,14Z)-icosa-2,11,14-trienoyl-CoA (rxn43898)
Consumed in:
- NADPH + H+ + (2E,11Z,14Z)-icosa-2,11,14-trienoyl-CoA => NADP + (11Z,14Z)-Icosadienoyl-CoA (rxn41583)